Organism: Homo sapiens

Regulation collected from pathway and interaction resources:
- CDK9 (Cyclin-dependent kinase 9) acts on [this gene product] [HINT, HPRD, IntAct, PhosphoPoint, SPIKE; PMID 12832472, 14580347, 15169877, 15201869, 18483487, 20562857, 21533037, 24360279, 25470060, 26324325, 32707033, 33961781, 35271311]
- LARP7 (La-related protein 7) inhibits [this gene product] [HINT, IntAct, SIGNOR, SPIKE; PMID 18281698, 18483487, 25470060, 33961781, 35271311, 30824372]
- PRKCQ (Protein kinase C theta type) acts on [this gene product] [PhosphoSite, Sparser; PMID 22821562, 31183407, 25900325]
- CDK1 (Cyclin-dependent kinase 1) inhibits [this gene product] [SIGNOR; PMID 22918952]
- MDM2 (E3 ubiquitin-protein ligase Mdm2) activates [this gene product] [SIGNOR, Wang; PMID 19617712]
- NPM1 (Nucleophosmin) inhibits [this gene product] [SIGNOR; PMID 18371977]
- Signalling regulators without a cited paper, each activates [this gene product]: ACP6 [HPMR, Wang]
- Signalling regulators without a cited paper, each acts on [this gene product]: AKT1, PDGFRB [PhosphoPoint]; PRKACA [PhosphoSite]; PRKCA [iPTMnet]
- FOXP3 (Forkhead box protein P3) regulates transcription of [this gene product] [HTRIdb; PMID 20554955]
- GATA2 (Endothelial transcription factor GATA-2) induces transcription of [this gene product] [ORegAnno, DoRothEA confidence D; PMID 22951020]
- 7SK acts on [this gene product] [LncRNADisease; PMID 15201869, 15994294, 17671421, 18407829, 19239885, 19244621, 20675720, 20808803, 20926576, 22609015]
- Phosphorylation at Ser158 by PRKCQ [PhosphoSite, Sparser; PMID 25900325]; PRKACA [PhosphoSite]
- Binding partners, no direction known: CCNT1 [DIP, HINT, HPRD, IntAct, Lit-BM-17; PMID 17724342, 12832472, 15201869, 15855166, 15940264, 18281698, 18483487, 19387490, 26324325, 33961781, 14580347, 15169877, 16109377, 24367103, 26186194]; CCNT2 [HINT, HPRD, Lit-BM-17, SPIKE; PMID 12832472, 33961781, 26186194]; FOXO6 [KEGG]; [this gene product] [DIP, HINT; PMID 17724342, 15855166, 22033481]; HEXIM2 [HINT, HuRI, IntAct; PMID 33961781, 32296183]

Intercellular roles and location: cell surface, extracellular, intracellular, plasma membrane transmembrane, receptor

Target: HEXIM1
Identifier: O94992
Protein name: Protein HEXIM1